CGN (Homo sapiens): relations recorded in Comparative Toxicogenomics Database
Pathway Commons computed the links between genes from records about chemicals. Many just mean that two genes share a chemical or a treatment in the cited papers.

CGN has its expression controlled by EGF [PMID 24758408]; ESR2 [PMID 20404318]; FGF2 [PMID 37664457]; NOG [PMID 27188386]; TGFB1 [PMID 30165855].
CGN is affected by 17beta-estradiol [PMID 20106945, 20404318, 24758408, 30165855, 32145629]; 2,3,7,8-tetrachlorodibenzodioxine [PMID 22298810]; 4,4'-sulfonyldiphenol [PMID 31601247]; 8-Br-cAMP [PMID 22079614]; Arsenic [PMID 32525701]; FR900359 [PMID 37730182]; Lactic Acid [PMID 30851411]; Rosiglitazone [PMID 25572481]; S-(1,2-dichlorovinyl)-L-cysteine [PMID 35811015]; afimoxifene [PMID 21233418]; aflatoxin B1 [PMID 20106945, 27153756]; aldehyde [PMID 25014914]; all-trans-retinoic acid [PMID 23830798]; aristolochic acid A [PMID 33212167]; benzo[a]pyrene [PMID 19770486, 22316170, 27901495, 31255691]; bis(2-chloroethyl) sulfide [PMID 25102026]; bisphenol A [PMID 37567409]; butanal [PMID 26079696]; cadmium dichloride [PMID 25851441]; caffeine [PMID 35688186]; calcitriol [PMID 26485663]; cisplatin [PMID 27392435]; coumestrol [PMID 19167446]; cyclosporin A [PMID 20106945, 24907557, 27989131]; dorsomorphin [PMID 27188386].
CGN is affected by estrogen [PMID 21233418]; lipopolysaccharide [PMID 35811015]; methotrexate [PMID 21678067]; methylmercury chloride [PMID 23103053, 26272509, 27188386]; paracetamol [PMID 21420995, 32479839, 33387578]; pentanal [PMID 26079696]; phenobarbital [PMID 19084549, 19159669, 19270015]; phenylmercury acetate [PMID 26272509, 27188386]; propanal [PMID 26079696]; temozolomide [PMID 31758290]; thapsigargin [PMID 29453283]; triclosan [PMID 30510588]; valproic acid [PMID 23179753, 24383497, 24935251, 26272509, 27188386, 29154799]; zoledronic acid [PMID 24714768].